# N1a-N1a:C1y+*-*+C5a:*-*
KEGG reaction class RC02752 (atom-type changes at the reaction centre, the different atoms and the matched atoms)

## Substrate-product pairs
- L-Glutamine / D-Glucosamine 6-phosphate
- L-Glutamine / 5-Phosphoribosylamine

## Reactions
- L-Glutamine + D-Fructose 6-phosphate <=> L-Glutamate + D-Glucosamine 6-phosphate (R00768)
- 5-Phosphoribosylamine + Diphosphate + L-Glutamate <=> L-Glutamine + 5-Phospho-alpha-D-ribose 1-diphosphate + H2O (R01072)

## Pathways
- Purine metabolism (rn00230)
- Alanine, aspartate and glutamate metabolism (rn00250)
- Metabolic pathways (rn01100)

## Orthologs
- amidophosphoribosyltransferase [EC:2.4.2.14] (K00764)
- glutamine---fructose-6-phosphate transaminase (isomerizing) [EC:2.6.1.16] (K00820)
